# Ribosome-binding factor A (rbfA, b3167, UniProt P0A7G2)

Organism: Escherichia coli K-12 MG1655
General function: response to cold
Specific function: Essential for efficient processing of 16S rRNA. Probably part of the 30S subunit prior to or during the final step in the processing of 16S free 30S ribosomal subunits. Could be some accessory protein needed for efficient assembly of the 30S subunit. May interact with the 5'-terminal helix region of 16S rRNA. Has affinity for free ribosomal 30S subunits but not for 70S ribosomes. Overexpression suppresses a cold-sensitive C23U 16S rRNA mutation and rimM deletion mutants. Its function probably overlaps Era.

## Gene Ontology
Function: cellular response to DNA damage stimulus; cytoplasm; maturation of SSU-rRNA; response to cold; ribosomal small subunit binding